Exploring the Altered Dynamics of Mammalian Central Carbon Metabolic Pathway in Cancer Cells: A Classical Control Theoretic Approach
Exploring the Altered Dynamics of Mammalian Central Carbon Metabolic Pathway in Cancer Cells: A Classical Control Theoretic Approach. Debjyoti Paul, et al. PLoS One. 2015;10(9):e0137728. PMC4569588, Fig 4

It shows some key reactions of reduced CCM pathway.

Possible Homo sapiens genes, matched automatically to the figure's text: ATR, RET, PIM2, GRP
